A mathematical model


Species
- d29d3: symbol species_0; initial 0
- POR: symbol species_1; initial 0; UniProt P16435 POR
- HSD3B2: symbol species_2; initial 0
- AKR1C1: symbol species_3; initial 0; UniProt Q04828 AKR1C1
- 5alpha-Androstane-3,11,17-trione: symbol species_4; initial 0
- AKR1C4: symbol species_5; initial 0; UniProt P17516 AKR1C4
- HSD17B3: symbol species_6; initial 0; UniProt P37058 HSD17B3
- HSD17B2: symbol species_7; initial 0; UniProt P37059 HSD17B2
- SRD5A2: symbol species_8; initial 0; UniProt P31213 SRD5A2
- 5alpha-
androstanedione: symbol species_9; initial 0
- 11-Keto-5beta-dihydrotestosterone: symbol species_10; initial 0
- CYP17A1: symbol species_11; initial 0; UniProt P05093 CYP17A1
- 5alpha-Pregnan-17alpha-ol-3,20-dione: symbol species_12; initial 0
- HSD17B1: symbol species_13; initial 0; UniProt P14061 HSD17B1
- Testosterone: symbol species_14; initial 0
- f361f: symbol species_15; initial 0
- 5alpha-
dihydrotesosterone: symbol species_16; initial 0
- AKR1C4: symbol species_17; initial 0; UniProt P17516 AKR1C4
- b1c59: symbol species_18; initial 0
- 5alpha-androstan-
16alpha,17beta-diol-3one: symbol species_19; initial 0
- 16alpha-Hydroxydehydroepiandrosterone: symbol species_20; initial 0
- f4a69: symbol species_21; initial 0
- 5alpha-androstane-
3alpha,17beta-diol: symbol species_22; initial 0
- CYP3A4: symbol species_23; initial 0; UniProt P08684 CYP3A4
- Androsterone: symbol species_24; initial 0
- AKR1C3: symbol species_25; initial 0; UniProt P42330 AKR1C3
- 5alpha-dihydroprogesterone: symbol species_26; initial 0
- AKR1D1: symbol species_27; initial 0; UniProt P51857 AKR1D1
- HSD17B2: symbol species_28; initial 0; UniProt P37059 HSD17B2
- c11ed: symbol species_29; initial 0
- SULT2A1: symbol species_30; initial 0; UniProt Q06520 SULT2A1
- b6b9e: symbol species_31; initial 0
- 5alpha-androstan-
16alpha-ol-3,17-dione: symbol species_32; initial 0
- 5beta-
androstanedione: symbol species_33; initial 0
- CYP17A1: symbol species_34; initial 0; UniProt P05093 CYP17A1
- 17alpha-hydroxy-
alloprogesterone: symbol species_35; initial 0
- 17alpha-
hydroxypregnenolone: symbol species_36; initial 0
- SRD5A2: symbol species_37; initial 0; UniProt P31213 SRD5A2
- a2275: symbol species_38; initial 0
- SRD5A1: symbol species_39; initial 0; UniProt P18405 SRD5A1
-  16alpha-hydroxyandrosterone: symbol species_40; initial 0
- 11beta-hydroxyandrosterone: symbol species_41; initial 0
- f8700: symbol species_42; initial 0
- SRD5A1: symbol species_43; initial 0; UniProt P18405 SRD5A1
- 5beta-
Dihydrotestosterone: symbol species_44; initial 0
- HSD3B2: symbol species_45; initial 0
- AKR1C3: symbol species_46; initial 0; UniProt P42330 AKR1C3
- c0768: symbol species_47; initial 0
- Androstenedione: symbol species_48; initial 0
- SRD5A2: symbol species_49; initial 0; UniProt P31213 SRD5A2
- Etiocholanolone: symbol species_50; initial 0
- da13c: symbol species_51; initial 0
- f5346: symbol species_52; initial 0
- HSD11B2: symbol species_53; initial 0; UniProt P80365 HSD11B2
- 5alpha-Androstan-
3alpha,17beta-diol-11-one : symbol species_54; initial 0
- SRD5A1: symbol species_55; initial 0; UniProt P18405 SRD5A1
- 5beta-androstan-
16alpha-ol-3,17-dione : symbol species_56; initial 0
- Estriol: symbol species_57; initial 0
- 11beta-hydroxyandrostan-3,17-dione : symbol species_58; initial 0
- SRD5A2: symbol species_59; initial 0; UniProt P31213 SRD5A2
- HSD3B1: symbol species_60; initial 0; UniProt P14060 HSD3B1
- HSD17B2: symbol species_61; initial 0; UniProt P37059 HSD17B2
- AKR1C1: symbol species_62; initial 0; UniProt Q04828 AKR1C1
- 3beta,16alpha-Dihydroxy-
androstenone sulfate: symbol species_63; initial 0
- 6beta-hydroxytestosterone: symbol species_64; initial 0
- e4091: symbol species_65; initial 0
- Pregnenolone: symbol species_66; initial 0
- CYP3A7: symbol species_67; initial 0; UniProt P24462 CYP3A7
- Dehydroepiandrosterone: symbol species_68; initial 0
- 5beta-androstan-
16alpha,17beta-diol-3one : symbol species_69; initial 0
- 5beta-androstane-
3alpha,17beta-diol: symbol species_70; initial 0
- SRD5A2: symbol species_71; initial 0; UniProt P31213 SRD5A2
- SRD5A2: symbol species_72; initial 0; UniProt P31213 SRD5A2
- 11-Ketoandrosterone: symbol species_73; initial 0
- AKR1C4: symbol species_74; initial 0; UniProt P17516 AKR1C4
- DHEAS: symbol species_75; initial 0
- f72f8: symbol species_76; initial 0
- AKR1C3: symbol species_77; initial 0; UniProt P42330 AKR1C3
- POR: symbol species_78; initial 0; UniProt P16435 POR
- HSD3B1: symbol species_79; initial 0; UniProt P14060 HSD3B1
- HSD17B2: symbol species_80; initial 0; UniProt P37059 HSD17B2
- AKR1C1: symbol species_81; initial 0; UniProt Q04828 AKR1C1
- fa3d4: symbol species_82; initial 0
- 5beta-Androstan-
3alpha,17beta-diol-11-one : symbol species_83; initial 0
- CYP17A1: symbol species_84; initial 0; UniProt P05093 CYP17A1
- HSD3B2: symbol species_85; initial 0
- Adrenosterone: symbol species_86; initial 0
- c3775: symbol species_87; initial 0
- Allopregnanolone: symbol species_88; initial 0
- AKR1C1: symbol species_89; initial 0; UniProt Q04828 AKR1C1
- HSD17B4: symbol species_90; initial 0; UniProt P51659 HSD17B4
- AKR1C2: symbol species_91; initial 0; UniProt P52895 AKR1C2
- AKR1C4: symbol species_92; initial 0; UniProt P17516 AKR1C4
- 16alpha-
hydroxyprogesterone: symbol species_93; initial 0
- 16alpha-hydroxyestrone: symbol species_94; initial 0
- df33c: symbol species_95; initial 0
- HSD3B1: symbol species_96; initial 0; UniProt P14060 HSD3B1
- 5beta-Androstane-3,11,17-trione: symbol species_97; initial 0
- HSD11B1: symbol species_98; initial 0; UniProt P28845 HSD11B1
- STS: symbol species_99; initial 0; UniProt P08842 STS
- 11beta-Hydroxyandrostenedione: symbol species_100; initial 0
- d8487: symbol species_101; initial 0
- f0b7c: symbol species_102; initial 0
- 5alpha-androstan-
11beta,17beta-diol-3one: symbol species_103; initial 0
- 16alpha-Hydroxytestosterone: symbol species_104; initial 0
- SRD5A1: symbol species_105; initial 0; UniProt P18405 SRD5A1
- AKR1C3: symbol species_106; initial 0; UniProt P42330 AKR1C3
- 16alpha-hydroxy
androst-4-ene-3,17-dione: symbol species_107; initial 0
- f7e99: symbol species_108; initial 0
- SRD5A1: symbol species_109; initial 0; UniProt P18405 SRD5A1
- AKR1C2: symbol species_110; initial 0; UniProt P52895 AKR1C2
- HSD17B4: symbol species_111; initial 0; UniProt P51659 HSD17B4
- AKR1C3: symbol species_112; initial 0; UniProt P42330 AKR1C3
- Other: symbol species_113; initial 0
- AKR1C1: symbol species_114; initial 0; UniProt Q04828 AKR1C1
- HSD17B4: symbol species_115; initial 0; UniProt P51659 HSD17B4
- 5alpha-Androstan-
3alpha,16alpha,17beta-triol : symbol species_116; initial 0
- 16alpha-Hydroxyetiocholanolone: symbol species_117; initial 0
- HSD3B2: symbol species_118; initial 0
- AKR1C3: symbol species_119; initial 0; UniProt P42330 AKR1C3
- Other: symbol species_120; initial 0
- SRD5A1: symbol species_121; initial 0; UniProt P18405 SRD5A1
- AKR1C3: symbol species_122; initial 0; UniProt P42330 AKR1C3
- AKR1C3: symbol species_123; initial 0; UniProt P42330 AKR1C3
- SRD5A1: symbol species_124; initial 0; UniProt P18405 SRD5A1
- AKR1C2: symbol species_125; initial 0; UniProt P52895 AKR1C2
- AKR1C3: symbol species_126; initial 0; UniProt P42330 AKR1C3
- SRD5A2: symbol species_127; initial 0; UniProt P31213 SRD5A2
- ce163: symbol species_128; initial 0
- f9721: symbol species_129; initial 0
- AKR1C4: symbol species_130; initial 0; UniProt P17516 AKR1C4
- HSD3B1: symbol species_131; initial 0; UniProt P14060 HSD3B1
- 11-Ketodihydrotestosterone: symbol species_132; initial 0
- 11-keto-testosterone: symbol species_133; initial 0
- POR: symbol species_134; initial 0; UniProt P16435 POR
- AKR1C2: symbol species_135; initial 0; UniProt P52895 AKR1C2
- HSD3B1: symbol species_136; initial 0; UniProt P14060 HSD3B1
- Other: symbol species_137; initial 0
- 11-Ketoetiocholanolone: symbol species_138; initial 0
- ad9d2: symbol species_139; initial 0
- Progesterone: symbol species_140; initial 0
- AKR1C2: symbol species_141; initial 0; UniProt P52895 AKR1C2
- 11beta-hydroxy
testosterone: symbol species_142; initial 0
- HSD17B3: symbol species_143; initial 0; UniProt P37058 HSD17B3
- ab7ee: symbol species_144; initial 0
- 17alpha-
hydroxyprogesterone: symbol species_145; initial 0
- 5-Androstenediol: symbol species_146; initial 0
- 5beta-Androstan-
3alpha,16alpha,17beta-triol : symbol species_147; initial 0
- CYP11B1: symbol species_148; initial 0; UniProt P15538 CYP11B1
- a7406: symbol species_149; initial 0

Reactions
1. id283a402e (biochemical reaction): Etiocholanolone => 5beta-
androstanedione
2. idb39b80e1 (biochemical reaction): 17alpha-hydroxy-
alloprogesterone => Androsterone
3. idc2288630 (biochemical reaction): 5alpha-androstan-
11beta,17beta-diol-3one => 11beta-hydroxyandrostan-3,17-dione 
   catalyst: HSD17B2 (species_28)
4. d168b (biochemical reaction): Etiocholanolone => 5beta-androstane-
3alpha,17beta-diol
   catalyst: f0b7c
5. e094f (biochemical reaction): 16alpha-hydroxy
androst-4-ene-3,17-dione => 16alpha-hydroxyestrone
   catalyst: ab7ee
6. id5b7f8c05 (biochemical reaction): 5alpha-
dihydrotesosterone => 5alpha-androstane-
3alpha,17beta-diol
   catalyst: c3775
   EC:1.1.1.357
7. iddc213d00 (biochemical reaction): 16alpha-Hydroxytestosterone => 5alpha-androstan-
16alpha,17beta-diol-3one
   catalyst: e4091
8. id94419047 (biochemical reaction): 11beta-hydroxy
testosterone => 11-keto-testosterone
9. f8321 (biochemical reaction): 16alpha-Hydroxydehydroepiandrosterone => 16alpha-hydroxy
androst-4-ene-3,17-dione
   catalyst: HSD3B1 (species_131)
10. id6661eb78 (biochemical reaction): 5beta-
androstanedione => Etiocholanolone
   catalyst: c3775
   EC:1.1.1.357
11. fc6ee (biochemical reaction): 5beta-Androstane-3,11,17-trione => 11-Keto-5beta-dihydrotestosterone
   catalyst: AKR1C3 (species_46)
12. e2b55 (biochemical reaction): Dehydroepiandrosterone => DHEAS
   catalyst: SULT2A1
   rhea 51217
   EC:2.8.2.2
13. id5f60921 (biochemical reaction): 5beta-Androstane-3,11,17-trione => 11-Ketoetiocholanolone
   catalyst: b6b9e
   EC:1.1.1.357
14. id28ffc243 (biochemical reaction): Testosterone => 5alpha-
dihydrotesosterone
   catalyst: df33c
   rhea 50822
   EC:1.3.1.22
15. id8113daf0 (biochemical reaction): Pregnenolone => Progesterone
   catalyst: f9721
16. ida0cf6585 (biochemical reaction): 5alpha-Androstane-3,11,17-trione => 11-Ketoandrosterone
   catalyst: b6b9e
   EC:1.1.1.357
17. id5d499caf (biochemical reaction): 16alpha-hydroxy
androst-4-ene-3,17-dione => 5beta-androstan-
16alpha-ol-3,17-dione 
   catalyst: AKR1D1
18. e6869 (biochemical reaction): 5alpha-Androstane-3,11,17-trione => 11-Ketodihydrotestosterone
   catalyst: AKR1C3 (species_46)
19. id7736ba7a (biochemical reaction): Pregnenolone => 17alpha-
hydroxypregnenolone
   catalyst: CYP17A1 (species_34)
   rhea 50237
   EC:1.14.14.19
20. id1a4dc534 (biochemical reaction): 17alpha-
hydroxyprogesterone => Androstenedione
   catalyst: CYP17A1 (species_11)
21. id8d67e100 (biochemical reaction): Adrenosterone => 11beta-Hydroxyandrostenedione
   catalyst: HSD11B1
22. id56254252 (biochemical reaction): 11beta-Hydroxyandrostenedione => Adrenosterone
   catalyst: HSD11B2
   rhea 69409
23. ida08d8297 (biochemical reaction): 5alpha-androstan-
16alpha-ol-3,17-dione =>  16alpha-hydroxyandrosterone
   catalyst: c0768
   EC:1.1.1.357
24. id7d3d54b4 (biochemical reaction): 5beta-
Dihydrotestosterone => 5beta-androstane-
3alpha,17beta-diol
   catalyst: c3775
   EC:1.1.1.357
25. id1497d66e (biochemical reaction): Adrenosterone => 11-keto-testosterone
   catalysts: HSD17B2 (species_28), HSD17B4 (species_115)
   rhea 53485
26. id3df9428f (biochemical reaction): 17alpha-
hydroxypregnenolone => Dehydroepiandrosterone
   catalyst: CYP17A1 (species_11)
27. idee83325d (biochemical reaction): 5alpha-dihydroprogesterone => 5alpha-Pregnan-17alpha-ol-3,20-dione
   catalyst: CYP17A1 (species_11)
28. fb64a (biochemical reaction): 16alpha-hydroxy
androst-4-ene-3,17-dione => 16alpha-Hydroxytestosterone
29. idcd7676c (biochemical reaction): 5beta-androstan-
16alpha,17beta-diol-3one  => 5beta-Androstan-
3alpha,16alpha,17beta-triol 
   catalyst: c0768
   EC:1.1.1.357
30. idd6408bd5 (biochemical reaction): 16alpha-Hydroxytestosterone => 5beta-androstan-
16alpha,17beta-diol-3one 
   catalyst: AKR1D1
31. id1fd6f86f (biochemical reaction): 17alpha-
hydroxypregnenolone => 17alpha-
hydroxyprogesterone
   catalyst: d29d3
32. id37763f4f (biochemical reaction): 11beta-hydroxyandrostan-3,17-dione  => 11beta-hydroxyandrosterone
   EC:1.1.1.357
33. id369fbb40 (biochemical reaction): 5alpha-androstan-
16alpha,17beta-diol-3one => 5alpha-Androstan-
3alpha,16alpha,17beta-triol 
   catalyst: c0768
   EC:1.1.1.357
34. b29a8 (biochemical reaction): 16alpha-Hydroxytestosterone => 16alpha-hydroxy
androst-4-ene-3,17-dione
35. iddc0446b6 (biochemical reaction): 5alpha-androstane-
3alpha,17beta-diol => Androsterone
   catalyst: fa3d4
36. id7a35645a (biochemical reaction): Testosterone => 11beta-hydroxy
testosterone
   catalyst: CYP11B1
   rhea 53445
   EC:1.14.15.4
37. idd160d1ec (biochemical reaction): 16alpha-hydroxy
androst-4-ene-3,17-dione => 5alpha-androstan-
16alpha-ol-3,17-dione
   catalyst: c11ed
38. id4263ee1b (biochemical reaction): Adrenosterone => 5beta-Androstane-3,11,17-trione
   catalyst: AKR1D1
   PMID 32629108
   EC:1.3.1.3
39. id2d82afdd (biochemical reaction): Allopregnanolone => 17alpha-hydroxy-
alloprogesterone
   catalyst: CYP17A1 (species_11)
40. id559d8772 (biochemical reaction): 5alpha-Pregnan-17alpha-ol-3,20-dione => 17alpha-hydroxy-
alloprogesterone
   catalyst: ce163
   EC:1.1.1.357
41. id8129b2cb (biochemical reaction): 11beta-hydroxy
testosterone => 5alpha-androstan-
11beta,17beta-diol-3one
   catalyst: da13c
   PMID 23856005
42. ideeecd7c3 (biochemical reaction): Progesterone => 5alpha-dihydroprogesterone
   catalyst: SRD5A1 (species_43)
   rhea 21954
   EC:1.3.1.22
43. id92b11e16 (biochemical reaction): 11-Keto-5beta-dihydrotestosterone => 5beta-Androstan-
3alpha,17beta-diol-11-one 
   catalyst: b6b9e
   EC:1.1.1.357
44. bc01e (biochemical reaction): 16alpha-Hydroxytestosterone => Estriol
   catalyst: ab7ee
45. id270f1044 (biochemical reaction): 5-Androstenediol => Dehydroepiandrosterone
   catalyst: f361f
46. c6fa8 (biochemical reaction): 11-Ketoetiocholanolone => 5beta-Androstan-
3alpha,17beta-diol-11-one 
   catalyst: AKR1C3 (species_46)
47. iddcd2c45e (biochemical reaction): Testosterone => 5beta-
Dihydrotestosterone
   catalyst: AKR1D1
48. ide87e7dec (biochemical reaction): Testosterone => Androstenedione
   catalyst: f4a69
   rhea 14930
   EC:1.1.1.51
49. idd8068448 (biochemical reaction): Progesterone => 16alpha-
hydroxyprogesterone
   catalyst: CYP17A1 (species_11)
   EC:1.14.14.19
50. e3600 (biochemical reaction): 11-Keto-5beta-dihydrotestosterone => 5beta-Androstane-3,11,17-trione
   catalyst: HSD17B2 (species_28)
51. id5bf8742f (biochemical reaction): Dehydroepiandrosterone => Androstenedione
   catalyst: a7406
52. idb55fcb8d (biochemical reaction): Testosterone => 6beta-hydroxytestosterone
   catalyst: CYP3A4
   rhea 46297
   EC:1.14.14.1
53. id46a516d1 (biochemical reaction): 5beta-androstan-
16alpha-ol-3,17-dione  => 16alpha-Hydroxyetiocholanolone
   catalyst: c0768
   EC:1.1.1.357
54. idf9e81e8 (biochemical reaction): 11-keto-testosterone => 11-Keto-5beta-dihydrotestosterone
   catalyst: AKR1D1
   PMID 32629108
   EC:1.3.1.2
55. id99ddf738 (biochemical reaction): Androstenedione => Testosterone
   catalyst: b1c59
   rhea 14931
   EC:1.1.1.239
56. f9641 (biochemical reaction): DHEAS => 3beta,16alpha-Dihydroxy-
androstenone sulfate
   catalyst: CYP3A7
   rhea 47225
57. idf7165454 (biochemical reaction): 11-Ketodihydrotestosterone => 5alpha-Androstan-
3alpha,17beta-diol-11-one 
   catalyst: b6b9e
   EC:1.1.1.357
58. idfae19d1e (biochemical reaction): Androstenedione => 5alpha-
androstanedione
   catalyst: f72f8
   rhea 50817
   EC:1.3.1.22
59. idf2134e7b (biochemical reaction): 11-keto-testosterone => 11-Ketodihydrotestosterone
   catalyst: SRD5A2 (species_8)
   PMID 32629108
   EC:1.3.1.22
60. da695 (biochemical reaction): Dehydroepiandrosterone => 16alpha-Hydroxydehydroepiandrosterone
   catalyst: CYP3A4
   rhea 47221
61. id9ec04442 (biochemical reaction): Androstenedione => 5beta-
androstanedione
   catalyst: AKR1D1
   rhea 46657
   EC:1.3.1.3
62. a1146 (biochemical reaction): 5beta-Androstan-
3alpha,17beta-diol-11-one  => 11-Ketoetiocholanolone
   catalyst: HSD17B2 (species_28)
63. d1588 (biochemical reaction): 16alpha-hydroxyestrone => Estriol
   catalyst: a2275
   EC 1.1.1.62
64. idf85e77ca (biochemical reaction): Dehydroepiandrosterone => 5-Androstenediol
   catalyst: f5346
   rhea 46629
65. ideae6facd (biochemical reaction): DHEAS => Dehydroepiandrosterone
   catalyst: STS
   rhea 19874
   EC:3.1.6.2
66. id6c92eea4 (biochemical reaction): 11beta-hydroxy
testosterone => 11beta-Hydroxyandrostenedione
   catalyst: HSD17B2 (species_28)
67. id37f0d799 (biochemical reaction): Progesterone => 17alpha-
hydroxyprogesterone
   catalyst: CYP17A1 (species_34)
   rhea 46309
   EC:1.14.14.19
68. id39725d50 (biochemical reaction): 5-Androstenediol => Testosterone
   catalyst: d8487
69. id138a3af0 (biochemical reaction): 5alpha-dihydroprogesterone => Allopregnanolone
   catalyst: ce163
   EC:1.1.1.357
70. id19f147d7 (biochemical reaction): 11beta-Hydroxyandrostenedione => 11beta-hydroxyandrostan-3,17-dione 
   catalyst: f8700
71. id31002445 (biochemical reaction): 17alpha-
hydroxyprogesterone => 5alpha-Pregnan-17alpha-ol-3,20-dione
   catalyst: SRD5A1 (species_43)
72. dc620 (biochemical reaction): 3beta,16alpha-Dihydroxy-
androstenone sulfate => 16alpha-Hydroxydehydroepiandrosterone
   catalyst: STS
   EC:3.1.6.2
73. e8433 (biochemical reaction): 11-Ketoandrosterone => 5alpha-Androstan-
3alpha,17beta-diol-11-one 
   catalyst: AKR1C3 (species_46)
74. id172594cd (biochemical reaction): Adrenosterone => 5alpha-Androstane-3,11,17-trione
   catalyst: SRD5A2 (species_8)
   PMID 32629108
   EC:1.3.1.22
75. e3050 (biochemical reaction): 5alpha-Androstan-
3alpha,17beta-diol-11-one  => 11-Ketoandrosterone
   catalyst: HSD17B2 (species_28)
76. id8455849d (biochemical reaction): 11-keto-testosterone => 11beta-hydroxy
testosterone
   catalyst: HSD11B1
77. id21f3b36e (biochemical reaction): 11-keto-testosterone => Adrenosterone
   catalyst: AKR1C3 (species_46)
78. b642f (biochemical reaction): Estriol => 16alpha-hydroxyestrone

This is WP5393 (SBML model, repository egonw/lipidmaps-wp-curation).



Androgen metabolism from L Schiffer
[-:-] This database type is not implemented yet: Uniprot-SwissProt; resource: P26439 [-:-] This database type is not implemented yet: Uniprot-SwissProt; resource: P26439 [-:-] This database type is not implemented yet: Uniprot-SwissProt; resource: P26439 [-:-] This database type is not implemented yet: Uniprot-SwissProt; resource: P26439 [CATALYSIS:id33064d39] Interaction is not connected [CONVERSION:id5ceadaa4] Interaction is not connected [CATALYSIS:id7b022a11] Interaction is not connected [CONVERSION:ide37cde18] Interaction is not connected [CONVERSION:f9dda] Interaction is not connected [CONVERSION:f9cfa] Interaction is not connected [CONVERSION:e9b1b] Interaction is not connected [CATALYSIS:id67ff12b4] Interaction edge is invalid (one end is not connected). [CATALYSIS:idf9af1a95] Interaction edge is invalid (one end is not connected). [CATALYSIS:idb2f500d8] Interaction edge is invalid (one end is not connected). [CATALYSIS:idf4869e51] Interaction edge is invalid (one end is not connected). [Complex:baddc] Empty element is invalid [Complex:d8fde] Empty element is invalid [Complex:aaaf9] Empty element is invalid [Complex:b936c] Empty element is invalid [Complex:fbec8] Empty element is invalid [Complex:ca946] Empty element is invalid [Complex:b6603] Empty element is invalid [Complex:deedf] Empty element is invalid [Complex:c0efc] Empty element is invalid [Complex:a5564] Empty element is invalid [Complex:d105b] Empty element is invalid [Complex:f0c92] Empty element is invalid [Complex:b8280] Empty element is invalid [Complex:fb2ce] Empty element is invalid [Complex:bd7f9] Empty element is invalid